Amino acid metabolism:cysteine and methionine metabolism in an organism that the file does not name
Subsystem of OptFlux repository model iCY1106, a genome-scale metabolic model of an organism that the file does not name. It holds 1 reaction.

reaction | equation | compartment | EC | gene rule | PMID
non-enzymatic | H2O + 3-Sulfinylpyruvate → pyruvate + sulfite | cytoplasm | - | - | -